Equation: an alpha-D-mannosyl-(1<->6)-1D-myo-inositol-1-phospho-N-[(R)-2-hydroxy-very-long-chain fatty acyl]-(R)-4-hydroxysphingoid base + a 1,2-diacyl-sn-glycero-3-phospho-(1D-myo-inositol) = an alpha-D-mannosyl-6-(1D-myo-inositol phospho)-(1<->6)-1D-myo-inositol-1-phospho-N-[(R)-2-hydroxy-very-long-chain fatty acyl]-(R)-4-hydroxysphingoid base + a 1,2-diacyl-sn-glycerol
Left side:
- an alpha-D-mannosyl-(1<->6)-1D-myo-inositol-1-phospho-N-[(R)-2-hydroxy-very-long-chain fatty acyl]-(R)-4-hydroxysphingoid base [α-D-mannosyl-(1↔6)-1D-myo-inositol-1-phospho-N-[(R)-2-hydroxy-very-long-chain fatty acyl]-(R)-4-hydroxysphingoid base(1−)]: CHEBI:155885; formula C18H31NO18PR2, charge -1; SMILES *[C@@H](O)C(=O)N[C@@H](COP(=O)([O-])O[C@@H]1[C@H](O)[C@H](O)[C@@H](O)[C@H](O)[C@H]1O[C@H]1O[C@H](CO)[C@@H](O)[C@H](O)[C@@H]1O)[C@H](O)[C@@H](*)O
- a 1,2-diacyl-sn-glycero-3-phospho-(1D-myo-inositol) [1-phosphatidyl-1D-myo-inositol(1−)]: CHEBI:57880; formula C11H16O13PR2, charge -1; SMILES *C(=O)OC[C@H](COP(=O)([O-])O[C@@H]1[C@H](O)[C@H](O)[C@@H](O)[C@H](O)[C@H]1O)OC(*)=O
Right side:
- an alpha-D-mannosyl-6-(1D-myo-inositol phospho)-(1<->6)-1D-myo-inositol-1-phospho-N-[(R)-2-hydroxy-very-long-chain fatty acyl]-(R)-4-hydroxysphingoid base [α-D-mannosyl-6-(1D-myo-inositol phospho)-(1↔6)-1D-myo-inositol-1-phospho-N-[(R)-2-hydroxy-very-long-chain fatty acyl]-(R)-4-hydroxysphingoid base(2−)]: CHEBI:155884; formula C24H41NO26P2R2, charge -2; SMILES *[C@@H](O)C(=O)N[C@@H](COP(=O)([O-])O[C@@H]1[C@H](O)[C@H](O)[C@@H](O)[C@H](O)[C@H]1O[C@H]1O[C@H](COP(=O)([O-])O[C@@H]2[C@H](O)[C@H](O)[C@@H](O)[C@H](O)[C@H]2O)[C@@H](O)[C@H](O)[C@@H]1O)[C@H](O)[C@@H](*)O
- a 1,2-diacyl-sn-glycerol [1,2-diacyl-sn-glycerol]: CHEBI:17815; formula C5H6O5R2, charge 0; SMILES [1*]C(=O)OC[C@H](CO)OC([2*])=O
Reaction SMILES (left to right): *[C@@H](O)C(=O)N[C@@H](COP(=O)([O-])O[C@@H]1[C@H](O)[C@H](O)[C@@H](O)[C@H](O)[C@H]1O[C@H]1O[C@H](CO)[C@@H](O)[C@H](O)[C@@H]1O)[C@H](O)[C@@H](*)O.*C(=O)OC[C@H](COP(=O)([O-])O[C@@H]1[C@H](O)[C@H](O)[C@@H](O)[C@H](O)[C@H]1O)OC(*)=O>>*[C@@H](O)C(=O)N[C@@H](COP(=O)([O-])O[C@@H]1[C@H](O)[C@H](O)[C@@H](O)[C@H](O)[C@H]1O[C@H]1O[C@H](COP(=O)([O-])O[C@@H]2[C@H](O)[C@H](O)[C@@H](O)[C@H](O)[C@H]2O)[C@@H](O)[C@H](O)[C@@H]1O)[C@H](O)[C@@H](*)O.[1*]C(=O)OC[C@H](CO)OC([2*])=O
Status: approved, chemically balanced.
Specific form of: an alpha-D-mannosyl-(1<->6)-1D-myo-inositol-1-phospho-N-(2-hydroxy-very-long-chain fatty acyl)-(R)-4-hydroxysphingoid base + a 1,2-diacyl-sn-glycero-3-phospho-(1D-myo-inositol) = an alpha-D-mannosyl-6-(1D-myo-inositol phospho)-(1<->6)-1D-myo-inositol-1-phospho-N-(2-hydroxy-very-long-chain fatty acyl)-(R)-4-hydroxysphingoid base + a 1,2-diacyl-sn-glycerol (RHEA:64600)

Enzymes curated in Swiss-Prot (1 proteins, 1 organisms):
- Saccharomyces cerevisiae (strain ATCC 204508 / S288c) (Baker's yeast): IPT1 (P38954; physiological direction left-to-right; experimental; PMID:9368028)

Literature: PMID:9368028

Enzyme classification: EC 2.7.1.228, mannosyl-inositol-phosphoceramide inositolphosphotransferase
Cross-references: MetaCyc RXN3O-680
Rhea entry RHEA:64540.
